SynGO synapse annotation of Ina
Organism: Mus musculus
Type: Gene Ontology causal activity model
Rationale: Authors do not address the specific role of alpha-internexin but of neurofilaments, which are heteropolimers made up of NFL, NFM, NFH and alpha-internexin. They investigate the role of neurofilaments by creating a triple knockout mouse by knocking out alpha-internexin, NFH and NFL and address the role of these proteins in synaptic transmission. Tetanic stimulation of Schaffer-collateral pathway in slices induced LTP of fEPSPs in control but not knockout conditions, which suggest a role of these protein in synaptic transmission. Although this is not a direct confirmation of the function of alpha-internexin, the function of this protein is redundant with the function of neurofilaments.. Experimental description: From supplementary information: "Adult male or female mice of the C57BL/6J-rich strain, aged 3 - 12 months were used in all experiments"

Annotated activities:
1. structural constituent of postsynaptic intermediate filament cytoskeleton, enabled by Ina [field potential recording, knockout: PMID 25869803]
   occurs in: Schaffer collateral - CA1 synapse [PMID 25869803]

Gene products: Ina